MNXR145476: L-Tryptophan decarboxy-lyase

Reaction: CO2 (MNXM13) + tryptamine (MNXM806) = H(+) (MNXM1) + L-tryptophan (MNXM741553)
Mass and charge balanced.
Compounds:
- CO2 (MNXM13; chebi:16526), CO2, charge 0, SMILES O=C=O
- tryptamine (MNXM806; chebi:57887), C10H13N2, charge 1, SMILES [NH3+]CCC1=CNC2=CC=CC=C12
- H(+) (MNXM1; mnx:PROTON), H, charge 1, SMILES [H+]
- L-tryptophan (MNXM741553; chebi:57912), C11H12N2O2, charge 0, SMILES [NH3+][C@@H](CC1=CNC2=C1C=CC=C2)C(=O)[O-]
EC numbers: 4.1.1.105 (L-tryptophan decarboxylase); 4.1.1.28 (aromatic-L-amino-acid decarboxylase)

The same reaction in each source database:
- BiGG LTDCL (L-Tryptophan decarboxy-lyase): CO2 CO2 + Tryptamine cytosol = H+ + L-Tryptophan
- KEGG R00685 (L-tryptophan decarboxy-lyase): L-Tryptophan <=> Tryptamine + CO2
- MetaCyc AROMATIC-L-AMINO-ACID-DECARBOXYLASE-RXN: L-tryptophan + H+ => tryptamine + CO2
- Rhea 30339: L-tryptophan + H(+) = tryptamine + CO2
- SABIO-RK 1065: L-Tryptophan = CO2 + Tryptamine
- ModelSEED rxn00484 (L-Tryptophan decarboxy-lyase; Aromatic-L-amino-acid decarboxylase; DOPA decarboxylase; Hydroxytryptophan decarboxylase; R00685; Tryptophan decarboxylase): L-Tryptophan + H+ = CO2 + Tryptamine
- ModelSEED rxn32690 (Aromatic-L-amino-acid decarboxylase; DOPA decarboxylase; Hydroxytryptophan decarboxylase; L-Tryptophan decarboxy-lyase; Tryptophan decarboxylase; rxn186_p): L-Tryptophan + H+ = CO2 + Tryptamine
- VMH LTDCL: h + L-tryptophan => Carbon dioxide + Tryptamine
